ar (ZFIN:ZDB-GENE-060131-1)
GO-CAM causal activity model. Organism: Danio rerio.

Annotated activities:
- ar has DNA-binding transcription factor activity, RNA polymerase II-specific [direct assay: PMID 18469035]
- ar has androgen binding [direct assay: PMID 17698417]
- ar acts causally upstream of or within oocyte maturation [mutant phenotype: PMID 29272351]
- ar acts causally upstream of or within male courtship behavior [mutant phenotype: PMID 28620015]
- ar acts causally upstream of or within male gonad development [mutant phenotype: PMID 29272351]
- ar has nuclear receptor activity [direct assay: PMID 18469035]
- ar has nuclear steroid receptor activity [direct assay: PMID 17942797]